Disrupted Lipid Storage
Key event 2225, AOP-Wiki

Level of organisation: Cellular
Cell type: eukaryotic cell
Organ: liver
Component: process lipid storage (GO:0019915), action disrupted
Upstream events: Dysregulation of transcriptional expression within PPAR signaling network; Decrease, Fatty acid beta-oxidation
Downstream events: Accumulation, Triglyceride; Accumulation, Fatty acid
Taxa (evidence): Vertebrates (high)
Life stages: Embryo (moderate), Juvenile (high), Adult, reproductively mature (high)
Sex: Male (high), Female (moderate)

Part of:
- Xenobiotic binding to peroxisome proliferator-activated receptors (PPARs) causes dysregulation of lipid metabolism leading to liver steatosis (AOP 529, as key event)

How it works:
This Key Event describes the disruption of normal lipid storage in liver cells. Disruption of lipid storage and transport can be identified by excess accumulation of fatty acids or other lipids in the liver or altered ratios of expected lipid species which can ultimately lead to liver steatosis (Ipsen et al. 2018). An example of an event that can cause disrupted lipid storage is the binding of stressor ligands to the PPAR isoforms with either agonist or antagonist interactions which can lead to effects on lipid storage and transport (Dixon et al. 2021). PPARγ over expression results in promotes storage of lipids in the liver and thus exacerbates hepatic steatosis (Yu et al. 2003; Patsouris et al. 2006). Conversely, deletion of PPARα resulted in an increased liver lipid (Patsouris et al. 2006). Wang et al. (2003) demonstrated that PPARβ/δ deficient mice had increased obesity which, while potentially not a function of improper lipid storage, underpins the importance of all PPAR isoforms in proper lipid homeostasis. Evidence of disruption of lipogenesis at the transcriptional level has also been observed across multiple studies using PFAS as the stressor (Tse et al. 2016; Cui et al. 2017; Huck et al. 2018; Liu et al. 2019; Martinez 2019; Yi et al. 2019; Louisse et al. 2020; Wang et al. 2022a).

How it is measured or detected:
There are numerous methodologies available for measuring disrupted lipid storage in the liver cells. Fatty acids and other lipid species can be measure directly or measured globally using lipidomic methodologies (Wang et al. 2022; Albers et al. 2024), and histopathology can confirm lipid deposits in liver sections (Huck et al. 2018; Wang et al. 2022). Also, targeted or global gene expression analyses can reveal disruptions in key genes responsible for proper lipid storage and transport (Tse et al. 2016; Yi et al. 2019; Louisse et al. 2020).

Taxonomic applicability:
The conservation of PPAR molecular structure and function among vertebrates (Gust et al 2020) indicates this key event is likely to be conserved among this broad phylogenetic group. Furthermore, PPAR isoforms play a crucial role in lipid metabolism across representative vertebrate species. However, given that species to species variation does exist in structure and specific function, it is important to exercise care when looking to extrapolate across species.

References:
Albers, J., Mylroie, J., Kimble, A., Steward, C., Chapman, K., Wilbanks, M., Perkins, E. and Garcia-Reyero, N., 2024. Per-and Polyfluoroalkyl Substances: Impacts on Morphology, Behavior and Lipid Levels in Zebrafish Embryos. Toxics, 12(3), p.192.
Cui, Y., Lv, S., Liu, J., Nie, S., Chen, J., Dong, Q., Huang, C. and Yang, D., 2017. Chronic perfluorooctanesulfonic acid exposure disrupts lipid metabolism in zebrafish. Human & experimental toxicology, 36(3), pp.207-217.
Dixon, E.D., Nardo, A.D., Claudel, T. and Trauner, M., 2021. The role of lipid sensing nuclear receptors (PPARs and LXR) and metabolic lipases in obesity, diabetes and NAFLD. Genes, 12(5), p.645.
Huck, I., Beggs, K. and Apte, U., 2018. Paradoxical Protective Effect of Perfluorooctanesulfonic Acid Against High-Fat Diet–Induced Hepatic Steatosis in Mice. International journal of toxicology, 37(5), pp.383-392.
Ipsen, D.H., Lykkesfeldt, J. and Tveden-Nyborg, P., 2018. Molecular mechanisms of hepatic lipid accumulation in non-alcoholic fatty liver disease. Cellular and molecular life sciences, 75, pp.3313-3327.
Liu, S., Yang, R., Yin, N., Wang, Y.L. and Faiola, F., 2019. Environmental and human relevant PFOS and PFOA doses alter human mesenchymal stem cell self-renewal, adipogenesis and osteogenesis. Ecotoxicology and environmental safety, 169, pp.564-572.
Louisse, J., Rijkers, D., Stoopen, G., Janssen, A., Staats, M., Hoogenboom, R., Kersten, S. and Peijnenburg, A., 2020. Perfluorooctanoic acid (PFOA), perfluorooctane sulfonic acid (PFOS), and perfluorononanoic acid (PFNA) increase triglyceride levels and decrease cholesterogenic gene expression in human HepaRG liver cells. Archives of toxicology, 94(9), pp.3137-3155.
Martínez, R., Navarro-Martín, L., Luccarelli, C., Codina, A.E., Raldúa, D., Barata, C., Tauler, R. and Piña, B., 2019. Unravelling the mechanisms of PFOS toxicity by combining morphological and transcriptomic analyses in zebrafish embryos. Science of the Total Environment, 674, pp.462-471.
Patsouris, D., Reddy, J.K., Müller, M. and Kersten, S., 2006. Peroxisome proliferator-activated receptor α mediates the effects of high-fat diet on hepatic gene expression. Endocrinology, 147(3), pp.1508-1516.
Tse, W.K.F., Li, J.W., Tse, A.C.K., Chan, T.F., Ho, J.C.H., Wu, R.S.S., Wong, C.K.C. and Lai, K.P., 2016. Fatty liver disease induced by perfluorooctane sulfonate: Novel insight from transcriptome analysis. Chemosphere, 159, pp.166-177.
Wang, Y.X., Lee, C.H., Tiep, S., Ruth, T.Y., Ham, J., Kang, H. and Evans, R.M., 2003. Peroxisome-proliferator-activated receptor δ activates fat metabolism to prevent obesity. Cell, 113(2), pp.159-170.
Wang, Q., Huang, J., Liu, S., Wang, C., Jin, Y., Lai, H. and Tu, W., 2022. Aberrant hepatic lipid metabolism associated with gut microbiota dysbiosis triggers hepatotoxicity of novel PFOS alternatives in adult zebrafish. Environment International, 166, p.107351.
Yi, S., Chen, P., Yang, L. and Zhu, L., 2019. Probing the hepatotoxicity mechanisms of novel chlorinated polyfluoroalkyl sulfonates to zebrafish larvae: Implication of structural specificity. Environment international, 133, p.105262.
Yu, S., Matsusue, K., Kashireddy, P., Cao, W.Q., Yeldandi, V., Yeldandi, A.V., Rao, M.S., Gonzalez, F.J. and Reddy, J.K., 2003. Adipocyte-specific gene expression and adipogenic steatosis in the mouse liver due to peroxisome proliferator-activated receptor γ1 (PPARγ1) overexpression. Journal of Biological Chemistry, 278(1), pp.498-505.